CeY-B1 induces apoptosis in SiHa and HeLa cells via ceramide accumulation and JNK signaling pathway
Targeting cell membrane sphingolipids: a novel ceramide analog CeY-B1 inhibits migration and invasion in cervical cancer cells. Weiwei Tang, et al. J Transl Med. 2026;24(NA). PMC13151397, F6

CeY-B1 induces apoptosis in SiHa and HeLa cells via ceramide accumulation and JNK signaling pathway. CeY-B1 treatment leads to increased ceramide levels in SiHa cells, which in turn activates the JNK signaling pathway. Phosphorylated JNK promotes mitochondrial dysfunction by downregulating BCL-2 expression. At the same time, the drug reduces PI3K expression and inhibits AKT phosphorylation, and the two effects work together to induce cell apoptosis. This schematic diagram shows the possible mechanism by which CeY-B1 inhibits the PI3K/AKT pathway and links apoptosis through ceramide accumulation and JNK pathway activation. (Created with BioRender.com)

Automatic matches of the figure's words to Homo sapiens gene names (unchecked): PIK3CA, PIK3CB, PIK3CD, PIK3CG, PIK3R3, PIK3R4, PIK3R5, PIK3R6, PIK3R1, PIK3R2, MAPK8, MAPK9, MAPK10, AKT1, AKT2, AKT3, BCL2
